a flavone (cpd39796) in ModelSEED biochemistry

formula C15O2R10, charge 0; SMILES *c1c(*)c(*)c(-c2oc3c(*)c(*)c(*)c(*)c3c(=O)c2*)c(*)c1*

Synonyms: 2-aryl-1-benzopyran-4-one; 2-aryl-1-benzopyran-4-ones; 2-arylchromen-4-one; 2-arylchromen-4-ones

ChEBI 24043

Formed in:
- O2 + 2-Oxoglutarate + a flavanone <=> H2O + CO2 + Succinate + a flavone (rxn48618)
- O2 + a flavanone + reduced [NADPH--hemoprotein reductase] <=> 2 H2O + H+ + a flavone + oxidized [NADPH--hemoprotein reductase] (rxn54339)